2-amino-3-methylimidazo(4,5-f)quinoline
Homo sapiens, Comparative Toxicogenomics Database, MeSH C029216

2-amino-3-methylimidazo(4,5-f)quinoline results in increased expression of mRNA:
- BIK, GPAT3, LIF, SLC7A11 (PMID 26198647)
- CASP3, CASP7, CASP9 (PMID 35985368)
- CDKN1A, SULT1B1, UGT1A1 (PMID 31542801)
- CYP1A1, CYP1A2 (PMID 27644595)
- RRM2B (PMID 21704725)

2-amino-3-methylimidazo(4,5-f)quinoline results in decreased expression of mRNA:
- AKR1B10, ASF1A, FBXO30 (PMID 26198647)

2-amino-3-methylimidazo(4,5-f)quinoline results in increased cleavage of protein:
- CASP3, PARP1 (PMID 35985368)

2-amino-3-methylimidazo(4,5-f)quinoline results in increased expression of protein:
- AHR (PMID 27644595)

2-amino-3-methylimidazo(4,5-f)quinoline results in decreased activity of protein:
- CAT (PMID 35985368)

2-amino-3-methylimidazo(4,5-f)quinoline results in increased expression of protein modified form:
- H2AX (PMID 28160022)

2-amino-3-methylimidazo(4,5-f)quinoline results in increased phosphorylation of protein:
- H2AX (PMID 34510228)

Interactions in context:
- [NAT2 protein results in increased susceptibility to 2-amino-3-methylimidazo(4,5-f)quinoline] which results in increased mutagenesis of APRT gene (PMID 9150757)
- CYP1A1 affects the activity of 2-amino-3-methylimidazo(4,5-f)quinoline (PMID 2334931)
- CYP1A2 protein affects the metabolism of 2-amino-3-methylimidazo(4,5-f)quinoline (PMID 2655891)
- [CYP1A2 protein co-treated with POR protein co-treated with OAT protein] results in increased susceptibility to 2-amino-3-methylimidazo(4,5-f)quinoline (PMID 10503888, 9581821)
- CYP1A2 protein results in increased activity of 2-amino-3-methylimidazo(4,5-f)quinoline (PMID 15728263)
- CYP1A2 protein results in increased hydroxylation of and results in increased activity of 2-amino-3-methylimidazo(4,5-f)quinoline (PMID 14725854)
- CYP1A2 protein results in increased metabolism of and results in increased susceptibility to 2-amino-3-methylimidazo(4,5-f)quinoline (PMID 28160022)
- CYP1A2 results in increased activity of 2-amino-3-methylimidazo(4,5-f)quinoline (PMID 2334931)
- [CYP3A7 co-treated with NAT2] results in increased susceptibility to 2-amino-3-methylimidazo(4,5-f)quinoline (PMID 7625840)
- NAT2 protein results in increased metabolism of and results in increased susceptibility to 2-amino-3-methylimidazo(4,5-f)quinoline (PMID 28160022)
- NAT2 protein results in increased susceptibility to 2-amino-3-methylimidazo(4,5-f)quinoline (PMID 9150757)
- PTGS1 protein results in increased metabolism of 2-amino-3-methylimidazo(4,5-f)quinoline (PMID 11159734)
- PTGS2 protein results in increased metabolism of 2-amino-3-methylimidazo(4,5-f)quinoline (PMID 11159734)

Effects on cell and tissue processes:
- 2-amino-3-methylimidazo(4,5-f)quinoline results in increased apoptotic process, in Neurons, Cell Line, Tumor (PMID 35985368)
- 2-amino-3-methylimidazo(4,5-f)quinoline affects ATP metabolic process, in Neurons, Cell Line, Tumor (PMID 35985368)
- [2-amino-3-methylimidazo(4,5-f)quinoline affects ATP metabolic process] which results in decreased abundance of Adenosine Triphosphate, in Neurons, Cell Line, Tumor (PMID 35985368)
- 2-amino-3-methylimidazo(4,5-f)quinoline results in decreased cellular metabolic process, in Hep G2 Cells, Spheroids, Cellular (PMID 31542801)
- 2-amino-3-methylimidazo(4,5-f)quinoline results in decreased cellular metabolic process, in Hep G2 Cells (PMID 31542801)
- 2-amino-3-methylimidazo(4,5-f)quinoline results in decreased cellular metabolic process, in Neurons, Cell Line, Tumor (PMID 35985368)
- 2-amino-3-methylimidazo(4,5-f)quinoline results in increased cellular response to DNA damage stimulus, in Hep G2 Cells, Spheroids, Cellular (PMID 31542801)
- 2-amino-3-methylimidazo(4,5-f)quinoline affects glutathione metabolic process, in Neurons, Cell Line, Tumor (PMID 35985368)
- [2-amino-3-methylimidazo(4,5-f)quinoline affects glutathione metabolic process] which results in decreased abundance of Glutathione, in Neurons, Cell Line, Tumor (PMID 35985368)
- 2-amino-3-methylimidazo(4,5-f)quinoline affects lipid oxidation, in Neurons, Cell Line, Tumor (PMID 35985368)
- [2-amino-3-methylimidazo(4,5-f)quinoline affects lipid oxidation] which results in increased abundance of Malondialdehyde, in Neurons, Cell Line, Tumor (PMID 35985368)
- 2-amino-3-methylimidazo(4,5-f)quinoline results in increased mitochondrial depolarization, in Neurons, Cell Line, Tumor, Mitochondria (PMID 35985368)
- 2-amino-3-methylimidazo(4,5-f)quinoline affects reactive oxygen species metabolic process, in Neurons, Cell Line, Tumor, Intracellular Space (PMID 35985368)
- [2-amino-3-methylimidazo(4,5-f)quinoline affects reactive oxygen species metabolic process] which results in increased abundance of Reactive Oxygen Species, in Neurons, Cell Line, Tumor, Intracellular Space (PMID 35985368)
- 2-amino-3-methylimidazo(4,5-f)quinoline results in decreased superoxide dismutase activity, in Neurons, Cell Line, Tumor (PMID 35985368)
